Organism: Homo sapiens

Steps:

(1) HAVCR2 binds LGALS9
Equation: LGALS9 [extracellular region] + HAVCR2 [plasma membrane] -> HAVCR2:LGALS9 [plasma membrane]
T-helper (Th) cell-mediated immunity is required to eliminate pathogens effectively but unrestrained Th activity can contribute to tissue damage in many inflammatory and autoimmune diseases. The T-cell immunoglobulin and mucin domain-containing protein (HAVCR2, TIM3) inhibits T-helper type 1 lymphocyte (Th1)-mediated auto- and allo-immune responses and promotes immunological tolerance when it binds to its ligand, galectin-9 (LGALS9). The HAVCR2:LGALS9 complex achieves this inhibition by inducing apoptosis of Th1 cells. The human event is inferred from experimental data from mouse studies (Sanchez-Fueyo et al. 2003, Zhu et al. 2005).
Where:
  HAVCR2:LGALS9 = complex of LGALS9, HAVCR2
References, PMID: 14556005, 16286920

Members (sub-pathways included) (44): CSF2, CSF2RA, CSF2RB, GAB2, GRB2, HAVCR2, IL15, IL15RA, IL2, IL21, IL21R, IL2RA, IL2RB, IL2RG, IL3, IL3RA, IL5, IL5RA, IL9, IL9R, INPP5D, INPPL1, JAK1, JAK2, JAK3, LCK, LGALS9, PIK3CA, PIK3CB, PIK3CD, PIK3R1, PIK3R2, PIK3R3, PTK2B, PTPN6, SHC1, SOS1, SOS2, STAT1, STAT3, STAT4, STAT5A, STAT5B, SYK

These steps make up the pathway: Interleukin-2 family signaling
Reactome R-HSA-451927; GO: cytokine-mediated signaling pathway (GO:0019221)

Parent pathway: Signaling by Interleukins
Child pathways:
- Interleukin-15 signaling
- Interleukin receptor SHC signaling
- Interleukin-9 signaling
- Interleukin-21 signaling
- Interleukin-2 signaling

The interleukin-2 family (also called the common gamma chain cytokine family) consists of interleukin (IL)2, IL9, IL15 and IL21. Although sometimes considered to be within this family, the IL4 and IL7 receptors can form complexes with other receptor chains and are represented separately in Reactome. Receptors of this family associate with JAK1 and JAK3, primarily activating STAT5, although certain family members can also activate STAT1, STAT3 or STAT6.
References, PMID: 19543225, 29055036, 25200249, 18817510, 16868550